CSG2-SUR1 (Mannosyl phosphorylinositol ceramide synthase SUR1, P33300, P35206), Saccharomyces cerevisiae S288c

Lipid metabolism enzyme curated in SwissLipids (SLC:000000051). Curated reactions: 1.

1. 1 GDP-alpha-D-mannose + 1 an inositol-1-phospho-N-(2-hydroxyacyl)-4R-hydroxysphingoid base => 1 GDP + 1 a mannosylinositol-1-phospho-N-(2-hydroxyacyl)-4R-hydroxysphingoid base + 1 H+ (RHEA:55537)